IL20RA
Type: protein
Organism: Homo sapiens
Identifier: Q9UHF4
Protein name: Interleukin-20 receptor subunit alpha

Targets:
IL20RA up-regulates STAT3 (indirect). PMID 12941475
IL20RA up-regulates JAK1 by binding. PMID 15120645